Candidate Homo sapiens genes, from OCR of the figure and alias matching: MYD88, IRAK1, IRAK4, TRAF6, SUFU, NLRP3

Caption: Sufu plays an important regulatory role in Toll-like receptor (TLR)-mediated inflammatory responses. It inhibits the process of TRAF6 oligomerization and self-ubiquitination by directly interacting with TNF receptor-associated factor 6 (TRAF6). In LPS-induced inflammation, phase separation of TRAF6 is a key link in the activation of its ubiquitination and NF-κB signaling pathway, and Sufu effectively prevented the formation of phase-separated droplets of TRAF6, which inhibited the activation of the LPS-induced NF-κB signaling pathway. This figure is drawn by Figfraw(www.figdraw.com)
Paper: An Overview of Liquid-Liquid Phase Separation and Its Mechanisms in Sepsis. Meiling Cao, et al. J Inflamm Res. 2025;18(NA). PMC11927582, F3
Pathway figure: Sufu plays an important regulatory role in Toll-like receptor (TLR)-mediated inflammatory responses
